Relations of Homo sapiens TMUB1 in Comparative Toxicogenomics Database, through Pathway Commons

TMUB1 is affected by Arsenic [PMID 25304211]; N(alpha)-methyl-L-tryptophan [PMID 31054353]; aristolochic acid A [PMID 33212167]; caffeine [PMID 35688186]; copper(II) sulfate [PMID 19549813]; gallic acid [PMID 34408198]; paracetamol [PMID 29067470, 33387578].